EC 2.4.1.189: luteolin 7-O-glucuronosyltransferase

Reaction catalysed:
- luteolin + UDP-alpha-D-glucuronate = luteolin 7-O-beta-D-glucuronide + UDP + H(+)
Class: Transferases (EC 2.-.-.-) > Glycosyltransferases (EC 2.4.-.-) > Hexosyltransferases (EC 2.4.1.-)
Rhea reactions: luteolin + UDP-alpha-D-glucuronate = luteolin 7-O-beta-D-glucuronide + UDP + H(+) (RHEA:10568)
